Snai2 (snail family zinc finger 2)
Mus musculus, PhosphoSitePlus regulatory sites

Protein type: Apoptosis; C2H2-type zinc finger protein; Motility/polarity/chemotaxis; Transcription factor
UniProt: P97469

Modified sites with a known effect (1):
- S4 phosphorylation: ____MPRsFLVKKHF | process: transcription, inhibited | note: regulates epithelial to mesenchymal  transition (EMT) | PMID 22567133
